Trilobatin, a Naturally Occurring Food Additive, Ameliorates Exhaustive Exercise-Induced Fatigue in Mice: Involvement of Nrf2/ARE/Ferroptosis Signaling Pathway
Trilobatin, a Naturally Occurring Food Additive, Ameliorates Exhaustive Exercise-Induced Fatigue in Mice: Involvement of Nrf2/ARE/Ferroptosis Signaling Pathway. Ran Xiao, et al. Front Pharmacol. 2022;13:913367. PMC9263197, F8

Schematic illustration of molecular mechanisms for the protective effect of TLB on EEIF in mice. TLB exerts a potent protective effect on EEIF in mice through mediating the Nrf2/ARE/ferroptosis signaling pathway, thereby suppressing oxidative stress.
